Equation: 5-formimidoyltetrahydrofolate + L-glutamate = N-formimidoyl-L-glutamate + (6S)-5,6,7,8-tetrahydrofolate
Left side:
- 5-formimidoyltetrahydrofolate [5-formimidoyltetrahydrofolate(2−)]: CHEBI:57456; formula C20H22N8O6, charge -2; SMILES N=CN1c2c(nc(N)[nH]c2=O)NC[C@@H]1CNc1ccc(C(=O)N[C@@H](CCC(=O)[O-])C(=O)[O-])cc1
- L-glutamate [L-glutamate(1−)]: CHEBI:29985; formula C5H8NO4, charge -1; SMILES [NH3+][C@@H](CCC(=O)[O-])C(=O)[O-]
Right side:
- N-formimidoyl-L-glutamate [N-formimidoyl-L-glutamate(1−)]: CHEBI:58928; formula C6H9N2O4, charge -1; SMILES [NH2+]=CN[C@@H](CCC(=O)[O-])C(=O)[O-]
- (6S)-5,6,7,8-tetrahydrofolate [(6S)-5,6,7,8-tetrahydrofolate(2−)]: CHEBI:57453; formula C19H21N7O6, charge -2; SMILES Nc1nc2c(c(=O)[nH]1)N[C@@H](CNc1ccc(C(=O)N[C@@H](CCC(=O)[O-])C(=O)[O-])cc1)CN2
Reaction SMILES (left to right): [H]C(=N)N1C2=C(N=C(N)NC2=O)NC[C@@H]1CNC1=CC=C(C(=O)N[C@@H](CCC(=O)[O-])C(=O)[O-])C=C1.[NH3+][C@@H](CCC(=O)[O-])C(=O)[O-]>>[H]C(=[NH2+])N[C@@H](CCC(=O)[O-])C(=O)[O-].NC1=NC2=C(N[C@@H](CNC3=CC=C(C(=O)N[C@@H](CCC(=O)[O-])C(=O)[O-])C=C3)CN2)C(=O)N1
Status: approved, chemically balanced.

Enzymes curated in Swiss-Prot (10 proteins, 10 organisms):
- Gallus gallus (Chicken): FTCD (Q9YH58; physiological direction right-to-left; experimental; PMID:9677386)
- Homo sapiens (Human): FTCD (O95954; physiological direction right-to-left; experimental; PMID:12815595)
- Picrophilus torridus (strain ATCC 700027 / DSM 9790 / JCM 10055 / NBRC 100828 / KAW 2/3): PTO1242 (Q6KZM5; experimental; PMID:20952389)
- Rattus norvegicus (Rat): Ftcd (O88618; physiological direction right-to-left; experimental; PMID:9677387)
- Streptococcus pyogenes serotype M1: M5005_Spy1772 (Q99XR4; experimental; PMID:20952389)
- Sus scrofa (Pig): FTCD (P53603; physiological direction right-to-left; experimental; PMID:7901203)
- Thermoplasma acidophilum (strain ATCC 25905 / DSM 1728 / JCM 9062 / NBRC 15155 / AMRC-C165): Ta1476 (Q9HI69; experimental; PMID:20952389)
- Arabidopsis thaliana (Mouse-ear cress): FTCD-L (Q9SKT4; by similarity)
- Dictyostelium discoideum (Social amoeba): ftcd (Q54JL3; physiological direction right-to-left; by similarity)
- Mus musculus (Mouse): Ftcd (Q91XD4)

Literature: PMID:20952389, PMID:7901203, PMID:12815595, PMID:10773664

Enzyme classification: EC 2.1.2.5, glutamate formimidoyltransferase
Gene Ontology function: GO:0030409 glutamate formimidoyltransferase activity
Cross-references: MetaCyc GLUTAMATE-FORMIMINOTRANSFERASE-RXN; Reactome R-HSA-70920.5; KEGG R02287
Rhea entry RHEA:15097.
